Possible trafficking pathways for STEVOR and RIFIN proteins

Organism: Plasmodium falciparum 3D7
Source: Malaria Parasite Metabolic Pathways (MPMP)

Roles in the map and the genes that fill them:
- EMP3: PF3D7_0201900 (erythrocyte membrane protein 3)
- Pf332: PF3D7_1149000 (antigen 332, DBL-like protein)
- PfEMP1: PfEMP1
- PTEX150: PF3D7_1436300 (translocon component PTEX150)
- Sar1: PF3D7_0416800 (small GTP-binding protein sar1)
- SBP1: PF3D7_0501300 (skeleton-binding protein 1)
- Sec31: PF3D7_0214100 (protein transport protein SEC31)

Category: Physiology > Protein Export
